Caption: (a) Proposed degradation pathway of PFOA and PFOS in the BDD/PS system. Reproduced with permission.124 Copyright 2024, Elsevier. (b) The possible reaction pathway for the PFOA and PFOS. Reproduced with permission.125 Copyright 2020, Elsevier
Paper: Advances in electrochemical technologies for PFAS destruction. Yuqing Dong, et al. Chem Sci. 2026 Mar 16;17(16). PMC13014105, F8
Pathway figure: Proposed degradation pathway of PFOA and PFOS in the BDD/PS system. Reproduced with permission.124 Copyright 2024, Elsevier. (b) The possible reaction pathway for the PFOA and PFOS. Reproduced with permission.125 Copyright 2020, Elsevier
